MNXR201449: reaction in the MetaNetX namespace

Reaction: a 2'-deoxycytidine in double-stranded DNA (MNXM1135052) + formaldehyde (MNXM1364673) + CO2 (MNXM13) + succinate (MNXM25) = 2-oxoglutarate (MNXM1368744) + an N(3)-methyl-2'-deoxycytidine in double-stranded DNA (MNXM1563202) + O2 (MNXM735438)
Not balanced or not checked.

The same reaction in each source database:
- Rhea 70439: an N(3)-methyl-2'-deoxycytidine in double-stranded DNA + 2-oxoglutarate + O2 = a 2'-deoxycytidine in double-stranded DNA + formaldehyde + succinate + CO2 + H(+)
